Subunit: IGKV1D-33
Organism: Homo sapiens

Complexes listed under this subunit:
1. IGKV1D-33 x2 [PDB; PDB:1bww, PDB:1wtl, PDB:5xp1, PDB:1rei]